Reactions and enzymes of one metabolic pathway
1. L-lysine = D-lysine
   enzyme: alanine racemase (EC 5.1.1.1) [Escherichia coli K-12 alr, dadX; Bacillus subtilis subsp. subtilis str. 168 alr1, alr2]; amino-acid racemase (EC 5.1.1.10) [Escherichia coli K-12 ygeA; Bacillus subtilis subsp. subtilis str. 168 racX]; lysine racemase (EC 5.1.1.5); arginine racemase (EC 5.1.1.9)
   note: natural substrates
   ids: KEGG R00460; MetaCyc LYSINE-RACEMASE-RXN; BRENDA BR173
2. L-pipecolate + NADP+ = 1-piperideine-2-carboxylate + NADPH + H+
   enzyme: 1-piperideine-2-carboxylate/1-pyrroline-2-carboxylate reductase [NAD(P)H] (EC 1.5.1.1) [Homo sapiens CRYM; Mus musculus Crym; Arabidopsis thaliana SARD4]; 1-piperideine-2-carboxylate/1-pyrroline-2-carboxylate reductase (NADPH) (EC 1.5.1.21); thiomorpholine-carboxylate dehydrogenase (EC 1.5.1.25) [Homo sapiens CRYM; Mus musculus Crym]; 1-pyrroline-2-carboxylate reductase [NAD(P)H] (EC 1.5.1.49)
   note: NADH (see R02201); natural substrates
   ids: KEGG R02203; MetaCyc RXN-19250,RXN-8166; SABIO-RK 2175; BRENDA BR36897
3. L-pipecolate + O2 = (S)-2,3,4,5-tetrahydropyridine-2-carboxylate + H2O2
   enzyme: L-pipecolate oxidase (EC 1.5.3.7) [Homo sapiens PIPOX; Mus musculus Pipox]
   note: natural substrates
   ids: KEGG R02204; MetaCyc L-PIPECOLATE-OXIDASE-RXN; SABIO-RK 2176; BRENDA BR36911,BS259362
4. L-pipecolate + NAD+ = DELTA1-piperideine-2-carboxylate + NADH + H+
   enzyme:  (EC 1.5.1); 1-piperideine-2-carboxylate/1-pyrroline-2-carboxylate reductase [NAD(P)H] (EC 1.5.1.1) [Homo sapiens CRYM; Mus musculus Crym; Arabidopsis thaliana SARD4]; 1-piperideine-2-carboxylate/1-pyrroline-2-carboxylate reductase (NADPH) (EC 1.5.1.21); 1-pyrroline-2-carboxylate reductase [NAD(P)H] (EC 1.5.1.49); DELTA1-piperideine-2-carboxylate/DELTA1-pyrroline-2-carboxylate reductase (NADH) (EC 1.5.1.B5)
   note: NADPH (see R02203); natural substrates
   ids: KEGG R02201; MetaCyc RXN-14210,RXN-8166_WOP; SABIO-RK 2174; BRENDA BR51216
5. (R)-2-hydroxyglutarate + acceptor = 2-oxoglutarate + reduced acceptor
   enzyme: D-2-hydroxyglutarate dehydrogenase (EC 1.1.99.39) [Homo sapiens D2HGDH; Mus musculus D2hgdh; Escherichia coli K-12 ydiJ; Arabidopsis thaliana D2HGDH]
   note: natural substrates, generic
   ids: MetaCyc RXN-14932; BRENDA BR50601
6. D-Lys + H2O + O2 = 6-amino-2-oxohexanoic acid + NH3 + H2O2
   enzyme: D-amino-acid oxidase (EC 1.4.3.3) [Homo sapiens DAO; Mus musculus Dao]
   note: This deaminating oxidation reaction is incompletely characterized |CITS: [17259313]|.; natural substrates
   ids: MetaCyc RXN-8163; SABIO-RK 7752; BRENDA BS388458
7. 6-Amino-2-oxohexanoate <=> Delta1-Piperideine-2-carboxylate + H2O
   enzyme:  (EC SPONTANEOUS)
   note: non-enzymatic; natural substrates
   ids: KEGG R04175; MetaCyc RXN-8172
8. (S)-2,3,4,5-Tetrahydropyridine-2-carboxylate + NAD+ + 2 H2O <=> L-2-Aminoadipate + NADH + H+
   enzyme: L-aminoadipate-semialdehyde dehydrogenase (EC 1.2.1.31) [Homo sapiens ALDH7A1; Mus musculus Aldh7a1; Saccharomyces cerevisiae S288C LYS2]; no enzyme assigned
   note: natural substrates
   ids: MetaCyc RXN-10855_WOP,RXN-8162; BRENDA BS189205,BS451452
9. L-2-aminoadipate + 2-oxoglutarate = 2-oxoadipate + L-glutamate
   enzyme: aspartate transaminase (EC 2.6.1.1) [Homo sapiens GOT1L1, GOT1, GOT2; Mus musculus Got1l1, Got1, Got2; Saccharomyces cerevisiae S288C AAT2, AAT1; Escherichia coli K-12 aspC; Arabidopsis thaliana ASP1, ASP2, ASP3, ASP4, ASP5, PAT; Bacillus subtilis subsp. subtilis str. 168 aspB, yhdR]; 2-aminoadipate transaminase (EC 2.6.1.39) [Homo sapiens AADAT; Mus musculus Aadat; Saccharomyces cerevisiae S288C ARO8]; aromatic-amino-acid transaminase (EC 2.6.1.57) [Saccharomyces cerevisiae S288C ARO8, ARO9; Escherichia coli K-12 tyrB]; kynurenine-oxoglutarate transaminase (EC 2.6.1.7) [Homo sapiens AADAT, GOT2, KYAT1, KYAT3; Mus musculus Aadat, Got2, Kyat1, Kyat3; Saccharomyces cerevisiae S288C ARO9, BNA3]
   note: natural substrates
   ids: KEGG R01939; MetaCyc 2-AMINOADIPATE-AMINOTRANSFERASE-RXN; SABIO-RK 1992; BRENDA BR47689,BS356308
10. 2-oxoadipate + O2 = (R)-2-hydroxyglutarate + CO2
   enzyme: 2-oxoadipate dioxygenase/decarboxylase (EC 1.13.11.93) [Escherichia coli K-12 ydcJ; Arabidopsis thaliana At1g07040]
   note: natural substrates
   ids: MetaCyc RXN-21282; BRENDA BR53449
Gene names in square brackets are Swiss-Prot proteins with that EC number.

Pathway: L-lysine degradation V (MetaCyc pathway; reactions matched in BKMS-react)